A biochemical reaction

## Equation
3,4-Dihydroxybenzoate + Oxygen <=> 3-Carboxy-cis,cis-muconate

## Compounds
- Oxygen (C00007, O2)
- 3,4-Dihydroxybenzoate (C00230, C7H6O4)
- 3-Carboxy-cis,cis-muconate (C01163, C7H6O6)

## Substrate-product pairs
- 3,4-Dihydroxybenzoate / 3-Carboxy-cis,cis-muconate (RC00388)

## Pathways
- Benzoate degradation (map00362)
- Polycyclic aromatic hydrocarbon degradation (map00624)
- Metabolic pathways (map01100)
- Microbial metabolism in diverse environments (map01120)
- Degradation of aromatic compounds (map01220)

This reaction is protocatechuate:oxygen 3,4-oxidoreductase (decyclizing).
KEGG reaction R01631

## Enzymes
- 1.99.2.4 Transferred to (EC 1.13.11.3)

## Orthologs
- protocatechuate 3,4-dioxygenase, alpha subunit (pcaG, K00448)
- protocatechuate 3,4-dioxygenase, beta subunit (pcaH, K00449)

## Cross-references
- RHEA: 10087
